Akr1e2, aldo-keto reductase family 1, member E2 (Macaca mulatta)

Lipid-related gene in the LIPID MAPS Proteome Database (LMP013285). Gene ID 307091. UniProt Q5U1Y4.

Synonyms: Akr1e1; Akr1cl2;
Alternate names: 1,5-anhydro-D-fructose reductase; AF reductase; aldo-keto reductase family 1, member E1; aldo-keto reductase family 1, member C-like 2; aldo-keto reductase family 1 member C-like protein 2;
Map Location: 17q12.3
EC Number: 1.1.1.263